MNXR196095: unspecific monooxygenase

Reaction: 1,7-dimethyluric acid (MNXM1370486) = 1,7-dimethylxanthine (MNXM758)
Not balanced or not checked.
Compounds:
- 1,7-dimethyluric acid (MNXM1370486; chebi:68449), C7H8N4O3, charge 0, SMILES CN1C(=O)NC2=C(C1=O)N(C)C(=O)N2
- 1,7-dimethylxanthine (MNXM758; chebi:25858), C7H8N4O2, charge 0, SMILES CN1C=NC2=C1C(=O)N(C)C(=O)N2
EC numbers: 1.14.14.-; 1.14.14.1 (unspecific monooxygenase)

The same reaction in each source database:
- KEGG R07945: 1,7-Dimethylxanthine <=> 1,7-Dimethyluric acid
